Reaction: ATPribose + Ferredoxin-NADP(H) reductase <-> Enzyme-ligand complex (SABIO-RK)

Spinacia oleracea: enzyme, PETH (P00455). Source: Association of ferredoxin-NADP+ reductase with NADP(H) specificity and oxidation-reduction properties (PMID 3755438).
  - Ferredoxin-NADP(H) reductase + ATPribose => Enzyme-ligand complex